A glycan

Properties
* Composition: (Galf)1 (Glc)2 (GlcNAc)1 (LRha2Ac)1 (*)2

Classification
* O-antigens > Escherichia

Name of this glycan: Escherichia coli O16 O-antigen
KEGG glycan G12954
Also called: (Galf)1 (Glc)2 (GlcNAc)1 (LRha2Ac)1 (*)2

Comment
* Escherichia coli K-12

Cross-references
* GlyTouCan: G73945FP
* JCGGDB: JCGG-STR016705

References
* Stevenson G et al. Structure of the O antigen of Escherichia coli K-12 and the sequence of its rfb gene cluster. J Bacteriol 176:4144-56 (1994) PMID:7517391
